Organism: Homo sapiens

Ligands in cell-cell communication lists:
PMCH (Pro-MCH): listed by CellPhoneDB (via LIANA), CellPhoneDB v5, CellTalkDB, Cellinker (via LIANA), ConnectomeDB2025, Guide to Pharmacology (via LIANA), HPMR (via LIANA), LIANA consensus, LRdb, NicheNet v1, NicheNet v2, OmniPath ligrecextra, Pavlicev 2017, Qiao 2014, Ramilowski 2015, connectomeDB2020, iTALK; Signaling by Pro-MHC; ligand-receptor; secreted ligand; literature supported; stimulation; PMID 11416225, 10471841, 11404457, 11274220, 11478907, 11839762
(-)-Morphine: listed by MetaLinksDB; metabolite binding; score 382
2-Arachidonyl Glycerol ether: listed by MetaLinksDB; metabolite binding; score 205
Acetaldehyde: listed by MetaLinksDB; metabolite binding; score 322
Acetylcholine: listed by MetaLinksDB; metabolite activation; score 921
Adenosine: listed by MetaLinksDB; metabolite binding; score 921
Alfentanil: listed by MetaLinksDB; metabolite binding; score 273
Amitriptyline: listed by MetaLinksDB; metabolite binding; score 286
Amoxapine: listed by MetaLinksDB; metabolite binding; score 214
Amphetamine: listed by MetaLinksDB; metabolite binding; score 275
Anandamide: listed by MetaLinksDB; metabolite binding; score 211
Carvedilol: listed by MetaLinksDB; metabolite binding; score 274
Chlorpromazine: listed by MetaLinksDB; metabolite binding; score 267
Ciprofloxacin: listed by MetaLinksDB; metabolite binding; score 282
Clenbuterol: listed by MetaLinksDB; metabolite binding; score 276
Cyclohexylamine: listed by MetaLinksDB; metabolite binding; score 307
D-Mannose: listed by MetaLinksDB; metabolite binding; score 322
Desipramine: listed by MetaLinksDB; metabolite binding; score 280
Dopamine: listed by MetaLinksDB; metabolite binding; score 925
Glycine: listed by MetaLinksDB; metabolite binding; score 283
Histamine: listed by MetaLinksDB; metabolite binding; score 941; metabolite activation
MG(0:0/20:4(5Z,8Z,11Z,14Z)/0:0): listed by MetaLinksDB; metabolite binding; score 910
Norepinephrine: listed by MetaLinksDB; metabolite binding; score 922
Nortriptyline: listed by MetaLinksDB; metabolite binding; score 286
Oxymetazoline: listed by MetaLinksDB; metabolite binding; score 270
PA(16:0/16:0): listed by MetaLinksDB; metabolite binding; score 322
PE(16:0/16:0): listed by MetaLinksDB; metabolite binding; score 322
Palmitic acid: listed by MetaLinksDB; metabolite binding; score 945; metabolite activation
Polyoxyethylene 40 monostearate: listed by MetaLinksDB; metabolite binding; score 287
Prazosin: listed by MetaLinksDB; metabolite binding; score 366
Prostaglandin E1: listed by MetaLinksDB; metabolite binding; score 271
Prostaglandin E2: listed by MetaLinksDB; metabolite binding; score 928
Retinal: listed by MetaLinksDB; metabolite binding; score 322
Serotonin: listed by MetaLinksDB; metabolite binding; score 928
Tamsulosin: listed by MetaLinksDB; metabolite binding; score 325
Thioproperazine: listed by MetaLinksDB; metabolite binding; score 275
Thromboxane A2: listed by MetaLinksDB; metabolite inhibition; score 921
Thymidine: listed by MetaLinksDB; metabolite binding; score 205
Trazodone: listed by MetaLinksDB; metabolite binding; score 209
Trehalose: listed by MetaLinksDB; metabolite binding; score 322
Uridine 5'-diphosphate: listed by MetaLinksDB; metabolite binding; score 917
Valsartan: listed by MetaLinksDB; metabolite binding; score 417; metabolite activation
beta-Ionone: listed by MetaLinksDB; metabolite binding; score 322

Receptor: MCHR2
Protein name: Melanin-concentrating hormone receptor 2